Organism: Homo sapiens

Regulation collected from pathway and interaction resources:
- CDK5 (Cyclin-dependent kinase 5) inhibits [this gene product] [PhosphoSite, SIGNOR, iPTMnet, phosphoELM; PMID 17716669]
- AR (Androgen receptor) regulates transcription of [this gene product] [DoRothEA-reviews, DoRothEA confidence A; PMID 17721441]
- Phosphorylation at Thr572 by CDK5 [KEA, PhosphoSite, SIGNOR, phosphoELM; PMID 17716669]
- Phosphorylation at Thr583 by CDK5 [PhosphoSite, phosphoELM]
- Binding partners, no direction known: SNAP23 [HPRD, SPIKE; PMID 12773094, 16189514]; STX3 [HINT, HPRD; PMID 33961781, 35271311, 10788461, 12198139, 7598732, 9701566]; VAMP2 [HPRD, SPIKE; PMID 12773094, 16189514]

Intercellular roles and location: ecm, intracellular, plasma membrane

Target: STXBP2
Identifier: Q15833
Protein name: Syntaxin-binding protein 2